Prolactin receptor signaling

Organism: Homo sapiens
Source: Reactome R-HSA-1170546

Prolactin (PRL) is a hormone secreted mainly by the anterior pituitary gland. It was originally identified by its ability to stimulate the development of the mammary gland and lactation, but is now known to have numerous and varied functions (Bole-Feysot et al. 1998). Despite this, few pathologies have been associated with abnormalities in prolactin receptor (PRLR) signaling, though roles in various forms of cancer and certain autoimmune disorders have been suggested (Goffin et al. 2002). A vast body of literature suggests effects of PRL in immune cells (Matera 1996) but PRLR KO mice have unaltered immune system development and function (Bouchard et al. 1999). In addition to the pituitary, numerous other tissues produce PRL, including the decidua and myometrium, certain cells of the immune system, brain, skin and exocrine glands such as the mammary, sweat and lacrimal glands (Ben-Jonathan et al. 1996). Pituitary PRL secretion is negatively regulated by inhibitory factors originating from the hypothalamus, the most important of which is dopamine, acting through the D2 subclass of dopamine receptors present in lactotrophs (Freeman et al. 2000). PRL-binding sites or receptors have been identified in numerous cells and tissues of adult mammals. Various forms of PRLR, generated by alternative splicing, have been reported in several species including humans (Kelly et al. 1991, Clevenger et al. 2003).
PRLR is a member of the cytokine receptor superfamily. Like many other members of this family, the first step in receptor activation was generally believed to be ligand-induced dimerization whereby one molecule of PRL bound to two molecules of receptor (Elkins et al. 2000). Recent reports suggest that PRLR pre-assembles at the plasma membrane in the absence of ligand (Gadd & Clevenger 2006, Tallet et al. 2011), suggesting that ligand-induced activation involves conformational changes in preformed PRLR dimers (Broutin et al. 2010).
PRLR has no intrinsic kinase activity but associates (Lebrun et al. 1994, 1995) with Janus kinase 2 (JAK2) which is activated following receptor activation (Campbell et al. 1994, Rui et al. 1994, Carter-Su et al. 2000, Barua et al. 2009). JAK2-dependent activation of JAK1 has also been reported (Neilson et al. 2007). It is generally accepted that activation of JAK2 occurs by transphosphorylation upon ligand-induced receptor activation, based on JAK activation by chimeric receptors in which various extracellular domains of cytokine or tyrosine kinase receptors were fused to the IL-2 receptor beta chain (see Ihle et al. 1994). This activation step involves the tyrosine phosphorylation of JAK2, which in turn phosphorylates PRLR on specific intracellular tyrosine residues leading to STAT5 recruitment and signaling, considered to be the most important signaling cascade for PRLR. STAT1 and STAT3 activation have also been reported (DaSilva et al. 1996) as have many other signaling pathways; signaling through MAP kinases (Shc/SOS/Grb2/Ras/Raf/MAPK) has been reported as a consequence of PRL stimuilation in many different cellular systems (see Bole-Feysot et al. 1998) though it is not clear how this signal is propagated. Other cascades non exhaustively include Src kinases, Focal adhesion kinase, phospholipase C gamma, PI3 kinase/Akt and Nek3 (Clevenger et al. 2003, Miller et al. 2007). The protein tyrosine phosphatase SHP2 is recruited to the C terminal tyrosine of PRLR and may have a regulatory role (Ali & Ali 2000). PRLR phosphotyrosines can recruit insulin receptor substrates (IRS) and other adaptor proteins to the receptor complex (Bole-Feysot et al. 1998).
Female homozygous PRLR knockout mice are completely infertile and show a lack of mammary development (Ormandy et al. 1997). Hemizogotes are unable to lactate following their first pregnancy and depending on the genetic background, this phenotype can persist through subsequent pregnancies (Kelly et al. 2001).
References, PMID: 11356125, 7508935, 9312112, 19381268, 11015620, 10966654, 8048164, 10395643, 9009200, 8188682, 20053995, 17297458, 16840534, 10912517, 7515493, 8761011, 12588805, 7537736, 11826263, 9626554, 17550976, 1935820, 8969972, 10991949, 8737372

Parent pathway: Cytokine Signaling in Immune system

Steps in order:

1. PRLR associates with JAK2
PRLR [plasma membrane] + JAK2 [cytosol] => PRLR:JAK2 [plasma membrane]
PRLR has no intrinsic kinase activity but associates with Janus kinase 2 (JAK2) (Lebrun et al. 1994, 1995, Campbell et al. 1994, Rui et al. 1994). PRLR to JAK2 binding has been described as constitutive but a recent computational model suggests that roughly half of dimerized Growth Hormone receptors are bound with JAK2 (Barua et al. 2009), a model that may apply to other receptors that promote JAK2 trans-activation. The box 1 region of PRLR is a membrane proximal proline-rich region in the intracellular domain, conserved in all members of the growth hormone rereptor family. This region is critical for JAK2 association; deletion of box 1 virtually abolishes PRLR signaling (Edery et al. 1994). Alanine substitutions of individual residues within box 1 of rat PRLR have shown that the most C-terminal proline (P269 in the Uniprot canonical sequence, 250 in the mature peptide) is critical for association with and subsequent activation of JAK2 (Pezet et al. 1997). It is not known whether the interaction of JAK2 with PRLR is direct or involves an adaptor protein.
When the receptor is activated by ligand binding JAK2 (receptor pre-bound or recruited after ligand binding) becomes activated and phosphorylates the dimerized receptor preferentially at Y611 (position 587 in the mature peptide), a consensus tyrosine phosphorylation site. This is followed by the phosphorylation, dimerization and nuclear translocation of STAT5. There are nine other tyrosines in the cytoplasmic domain, some of which may undergo phosphorylation and may participate in signal transduction.
Where:
  PRLR:JAK2 = complex of PRLR, JAK2
References, PMID: 10912517, 7515493, 7508935, 9202403, 19381268, 7926272, 7537736, 8188682
Followed by: step 2

2. PRLR:JAK2 dimerizes
2 PRLR:JAK2 => PRLR:JAK2 dimer
Compartment: plasma membrane
The prolactin receptor (PRLR) peptide is a single transmembrane domain protein that functions as a dimer. Recent reports suggest that like many other cytokine receptors, the prolactin receptor (PRLR) pre-assembles at the plasma membrane in the absence of ligand (Gadd & Clevenger 2006, Tallet et al. 2011), suggesting that ligand-induced activation involves conformational changes in the preformed receptor dimer (Broutin et al. 2010).
Where:
  PRLR:JAK2 dimer = complex of 2 PRLR:JAK2
References, PMID: 16840534, 22649370, 20053995
Followed by: step 3

3. Prolactin receptor ligands bind the prolactin receptor
Prolactin receptor ligands [extracellular region] + PRLR:JAK2 dimer [plasma membrane] => PRLR ligands:PRLR:JAK2 dimer [plasma membrane]
Inhibited by: PRLR ligands:p-S349- PRLR:JAK2 dimer:SCF beta-TrCP complex [plasma membrane]
Human PRLR binds at least 3 related peptide ligands namely prolactin, placental lactogen (PL) and growth hormone (GH). In non primates, GH is not able to bind the PRLR. Human GH binding to the PRLR is zinc-dependent (Cunningham et al. 1990). All three ligands bind the extracellular domain and have apparently identical actions. Two disulfide-linked cysteines in the D1 subdomain are involved in ligand binding while the WSXWS motif in the D2 subdomain is probably required for folding and cellular trafficking.
Where:
  Prolactin receptor ligands = any of PRL, Placental lactogen, Growth Hormone
  Placental lactogen = complex of 2 CSH1, Zn2+
  Growth Hormone = any of GH1, GH2
  PRLR ligands:PRLR:JAK2 dimer = complex of Prolactin receptor ligands, PRLR:JAK2 dimer
  PRLR ligands:p-S349- PRLR:JAK2 dimer:SCF beta-TrCP complex = complex of BTRC:CUL1:RBX1:SKP1, PRLR ligands:p-S349-PRLR:JAK2 dimer
  BTRC:CUL1:RBX1:SKP1 = complex of RBX1, BTRC, Skp1, Cul1
  PRLR ligands:p-S349-PRLR:JAK2 dimer = complex of Prolactin receptor ligands, p(S349)-PRLR:JAK2 dimer
  p(S349)-PRLR:JAK2 dimer = complex of 2 p(S349)-PRLR:JAK2
  p(S349)-PRLR:JAK2 = complex of p-Y611-PRLR, JAK2
  p-Y611-PRLR: with O4'-phospho-L-tyrosine at 611
References, PMID: 2270485, 16546209
Followed by: step 4

4. PRLR activation
PRLR ligands:PRLR:JAK2 dimer => PRLR ligands:Activated PRLR:JAK2 dimer
Compartment: plasma membrane
Ligand binding activates the PRLR, probably by causing a subtle conformational change (Broutin et al. 2010).
Where:
  PRLR ligands:Activated PRLR:JAK2 dimer = complex of Prolactin receptor ligands, Activated PRLR:JAK2 dimer
  Activated PRLR:JAK2 dimer = complex of 2 Activated PRLR:JAK2
  Activated PRLR:JAK2 = complex of PRLR, JAK2
References, PMID: 20053995
Followed by: step 11, step 5, step 14

5. JAK2 phosphorylation
Activated cytokine-like hormone receptors [plasma membrane] + 4 ATP [cytosol] => 4 ADP [cytosol] + Activated cytokine-like hormone receptors, p-Y1007-JAK2 [plasma membrane]
Activators (+): PRLR ligands:Activated PRLR:JAK2 dimer:SH2B1 beta [plasma membrane]
Similar models explain JAK activation by the cytokine-like hormone receptors (GHR and PRLR) and interleukin receptors. JAK2 activation is believed to occur as mutual transactivation whereby JAK2 bound to one receptor chain phosphorylates JAK2 bound to the other receptor chain in the dimeric receptor. Transactivation is widely accepted (Herrington & Carter-Su 2001) having been originally proposed in the 1990's (Quelle et al. 1994, Hou et al. 2002). JAK phosphorylation is thought to lock the kinase domain in an active state; prior to this JAK2 is held in an inactive state by interactions between its kinase and pseudokinase domains (Giordanetto & Kroemer 2002). Although there are structures of JAK kinase domains (e.g. Lucet et al. 2006), no complete JAK structures are available and the activation mechanism remains poorly understood (Brooks & Waters 2010). The trigger for JAK activation is believed to be a conformational change in the receptor when ligand is bound, leading to a rotation of the cytoplasmic regions which brings the catalytic domains of bound JAK2 molecules into close proximity and frees them from inhibition by the pseudokinase domains. Supporting observations for cytokine-like hormone receptors include: JAK2 becomes tyrosine phosphorylated as a consequence of GHR activation by GH (Argetsinger et al. 1993); JAK2 is activated following PRLR activation (Campbell et al. 1994, Rui et al. 1994); forced dimerization of GH receptor domains is sufficient to activate signaling (Behncken et al. 2000); phosphorylation of JAK2 at Y1007 is critical for kinase activation (Feng et al. 1997, Lucet et al. 2006); JAK autophosphorylation at several other sites appears to regulate activity (e.g. Feener et al. 2004, Argetsinger et al. 2004, 2010). Only the Y1007 phosphorylation is represented in this reaction.
Where:
  Activated cytokine-like hormone receptors = any of Growth Hormone: Activated Growth Hormone Receptor-JAK2 dimer, PRLR ligands:Activated PRLR:JAK2 dimer
  Growth Hormone: Activated Growth Hormone Receptor-JAK2 dimer = complex of Activated Growth Hormone Receptor:JAK2 dimer, Growth Hormone
  Activated Growth Hormone Receptor:JAK2 dimer = complex of 2 Activated Growth Hormone Receptor:JAK2
  Activated Growth Hormone Receptor:JAK2 = complex of GHR, JAK2
  Activated cytokine-like hormone receptors, p-Y1007-JAK2 = any of Growth Hormone: Activated Growth Hormone Receptor- p(Y1007)-JAK2 dimer, PRLR ligands:Activated PRLR:p-Y1007-JAK2 dimer
  Growth Hormone: Activated Growth Hormone Receptor- p(Y1007)-JAK2 dimer = complex of Growth Hormone, Activated Growth Hormone Receptor:p(Y1007)-JAK2 dimer
  Activated Growth Hormone Receptor:p(Y1007)-JAK2 dimer = complex of 2 Activated Growth Hormone Receptor:p(Y1007)-JAK2
  Activated Growth Hormone Receptor:p(Y1007)-JAK2 = complex of p-Y1007-JAK2, GHR
  p-Y1007-JAK2: with O4'-phospho-L-tyrosine at 1007
  PRLR ligands:Activated PRLR:p-Y1007-JAK2 dimer = complex of Activated PRLR:p(Y1007)-JAK2 dimer, Prolactin receptor ligands
  Activated PRLR:p(Y1007)-JAK2 dimer = complex of 2 Activated PRLR:p(Y1007)-JAK2
  Activated PRLR:p(Y1007)-JAK2 = complex of p-Y1007-JAK2, PRLR
  PRLR ligands:Activated PRLR:JAK2 dimer:SH2B1 beta = complex of SH2B1-2, PRLR ligands:Activated PRLR:JAK2 dimer
References, PMID: 12479803, 11445442, 7515493, 8343952, 7508935, 12456871, 10828073, 9111318, 20304997, 15143188, 8007942, 16174768, 8188682, 20664532
Follows, from another pathway: GH:GHR:JAK2 complex undergoes a conformational change (in Growth hormone receptor signaling)
Followed by: step 6
Leads on, in another pathway, to: JAK2 phosphorylation of IRS-1/2 (in Growth hormone receptor signaling); JAK2 phosphorylation of GHR (in Growth hormone receptor signaling); JAK2 binds STAT1/3 (in Growth hormone receptor signaling)

6. Tyrosine phosphorylation of PRLR
PRLR ligands:Activated PRLR:p-Y1007-JAK2 dimer [plasma membrane] + 2 ATP [cytosol] => PRLR ligands:p-Y611-PRLR:p-Y1007-JAK2 dimer [plasma membrane] + 2 ADP [cytosol]
The model for PRL-induced PRLR activation suggests that JAK2 phosphorylates PRLR on specific tyrosine residues. Consistent with this, JAK2 and PRLR are phosphorylated in response to activating ligand (Lebrun et al. 1994) and PRLR tyrosine phosphorylation is required for subsequent Stat signaling (Pezet et al. 1997). Though this evidence is consistent with a role for JAK2, it has not been formally demonstrated that JAK2 is the kinase responsible for PRLR tyrosine phosphorylation.
Where:
  PRLR ligands:p-Y611-PRLR:p-Y1007-JAK2 dimer = complex of Prolactin receptor ligands, p(Y611)-PRLR:p(Y1007)-JAK2 dimer
  p(Y611)-PRLR:p(Y1007)-JAK2 dimer = complex of 2 p(Y611)-PRLR:p(Y1007)-JAK2
  p(Y611)-PRLR:p(Y1007)-JAK2 = complex of p-Y611-PRLR, p-Y1007-JAK2
References, PMID: 9312112, 7537382
Followed by: step 7, step 9

7. PRLR binds STAT5
PRLR ligands:p-Y611-PRLR:p-Y1007-JAK2 dimer [plasma membrane] + STAT5A,STAT5B [cytosol] => PRLR ligands:p-Y611-PRLR:p-Y1007-JAK2:STAT5 [plasma membrane]
PRLRs contain intracellular phosphorylated tyrosine residues that are able to bind and activate STATs, demonstrated by the co-immunoprecipitation of rat Stat5 and Prlrs mutated to have a single intracellular tyrosine (Pezet et al. 1997). Prlr mutants with a single tyrosine residue at positions 599, 498 or 492 (reported according to their position in the mature peptide as 580, 479 or 473 in Pezet et al. 1997) were all able to activate Stat5; Y599 gave a much stronger response. Short forms of PRLR lacking these tyrosines did not bind STAT5. The equivalent human tyrosine residues are Y509 and Y611; Y492 is not conserved in humans.
Activation of STAT1 and STAT3 by PRLR has been reported (Da Silva et al. 1996) but the interaction has been suggested to be indirect and possibly mediated by JAK2.
Where:
  STAT5A,STAT5B = any of STAT5A, STAT5B
  PRLR ligands:p-Y611-PRLR:p-Y1007-JAK2:STAT5 = complex of PRLR ligands:p-Y611-PRLR:p-Y1007-JAK2 dimer, STAT5A,STAT5B
References, PMID: 9312112, 8737372
Followed by: step 8

8. PRLR-bound STAT5 is phosphorylated
PRLR ligands:p-Y611-PRLR:p-Y1007-JAK2:STAT5 [plasma membrane] + 2 ATP [cytosol] => PRLR ligands:p-Y611-PRLR:p-Y1007-JAK2 dimer:p-STAT5 [plasma membrane] + 2 ADP [cytosol]
Catalyst: PRLR ligands:p-Y611-PRLR:p-Y1007-JAK2:STAT5 [plasma membrane], protein tyrosine kinase activity (EC 2.7.10.2)
Co-immunoprecipitation of rat Stat5 and Prlrs mutated to have a single intracellular tyrosine suggests that phosphorylation of these tyrosines is required for Stat5 binding and leads to Stat5 tyrosine phosphorylation (Pezet et al. 1997). STAT1 and STAT3 have both been reported to be activated by PRLR (DaSilva et al. 1996), but the region(s) of PRLR required for activation of these Stats remains poorly documented.
Where:
  PRLR ligands:p-Y611-PRLR:p-Y1007-JAK2 dimer:p-STAT5 = complex of PRLR ligands:p-Y611-PRLR:p-Y1007-JAK2 dimer, p-STAT5A, p-STAT5B
  p-STAT5A, p-STAT5B = any of p-Y694-STAT5A, p-Y699-STAT5B
  p-Y694-STAT5A: with O4'-phospho-L-tyrosine at 694
  p-Y699-STAT5B: with O4'-phospho-L-tyrosine at 699
References, PMID: 9312112, 8737372
Leads on, in another pathway, to: ERBB4s80 binds STAT5A (in Nuclear signaling by ERBB4)

9. PRLR binds SHP2 (PTPN11)
PRLR ligands:p-Y611-PRLR:p-Y1007-JAK2 dimer [plasma membrane] + PTPN11 [cytosol] => PRLR ligands:p-Y611-PRLR:p-Y1007-JAK2 dimer:SHP2 [plasma membrane]
Tyrosine-phosphorylated PRLR can bind the protein-tyrosine Phosphatase SHP2 (PTPN11) via its C-terminal SH2 Domain. This binding does not occur when the most C-terminal PRLR tyrosine residue (residue 611 in the human canonical Uniprot sequence, equivalent to 587 in the mature protein with signal peptide removed) is mutated to alanine (Ali & Ali 2000).
Where:
  PRLR ligands:p-Y611-PRLR:p-Y1007-JAK2 dimer:SHP2 = complex of PRLR ligands:p-Y611-PRLR:p-Y1007-JAK2 dimer, PTPN11
References, PMID: 10991949
Followed by: step 10

10. SHP2 is phosphorylated
PRLR ligands:p-Y611-PRLR:p-Y1007-JAK2 dimer:SHP2 [plasma membrane] + ATP [cytosol] => ADP [cytosol] + PRLR ligands:p-Y611-PRLR:p-Y1007-JAK2 dimer:p-SHP2 [plasma membrane]
Catalyst: PRLR ligands:p-Y611-PRLR:p-Y1007-JAK2 dimer:SHP2 [plasma membrane], non-membrane spanning protein tyrosine kinase activity (active unit: p-Y1007-JAK2) (EC 2.7.10.2)
Prolactin stimulation leads to tyrosine phosphorylation of the C-terminal SH2 domain of SHP2 and requires JAK2 (Ali et al. 1996). This has a positive regulatory influence on PRLR signaling. SHP2 has a number of signaling-capable interactors such as signal regulatory proteins (SIRPs, Kharitonenkov et al. 1997), SH2-containing inositol phosphatase (SHIP, Liu et al. 1997), insulin receptor substrates 1 and 2 (Myers et al. 1998), JAK2 (Jiao et al. 1996) and GRB2 associated binder 2 (GAB2) an adaptor protein that links activated receptor tyrosine kinase and cytokine receptors to downstream signaling molecules. PRL stimulation leads to SHP2-GAB2 association, GAB2 tyrosine phosphorylation, and GAB2-PI3K p85 subunit association, though it is not clear that this is the order of events, nor that SHP2 serves as a link between PRLR and GAB2 (Ali & Ali 2000).
Where:
  PRLR ligands:p-Y611-PRLR:p-Y1007-JAK2 dimer:p-SHP2 = complex of PRLR ligands:p-Y611-PRLR:p-Y1007-JAK2 dimer, p-Y542-PTPN11
  p-Y542-PTPN11: with O4'-phospho-L-tyrosine at 542
References, PMID: 9009077, 8943354, 9062191, 8598196, 10991949, 9756938

11. PRLR is phosphorylated at Ser-349
PRLR ligands:Activated PRLR:JAK2 dimer [plasma membrane] + 2 ATP [cytosol] => 2 ADP [cytosol] + PRLR ligands:p-S349-PRLR:JAK2 dimer [plasma membrane]
The PRL responsiveness of target cells is negatively regulated by receptor internalization, ubiquitination and degradation, which limit the duration and intensity of receptor signaling (Djiane et al. 1981, 1982, Lu et al. 2002). The PRLR is phosphorylated on Ser-349 by an unidentified kinase (Li et al. 2006) enabling subsequent recruitment of the SCF beta-TrCP ubiquitin ligase complex (Li et al. 2004).
References, PMID: 15082796, 16278670, 6275396, 12403840, 6276249
Followed by: step 12

12. PRLR binds SCF beta-TrCP complex
BTRC:CUL1:RBX1:SKP1 [cytosol] + PRLR ligands:p-S349-PRLR:JAK2 dimer [plasma membrane] => PRLR ligands:p-S349- PRLR:JAK2 dimer:SCF beta-TrCP complex [plasma membrane]
Phosphorylation of PRLR on Ser-349 by an unidentified kinase enables recruitment of the SCF beta-TrCP ubiquitin ligase complex, which catalyzes ubiquitination of the receptor (Li et al. 2004). This downregulation mechanism is impaired in some forms of breast cancer (Li et al. 2006).
References, PMID: 15082796, 16278670
Followed by: step 13

13. Prolactin receptor is internalized
PRLR ligands:p-S349- PRLR:JAK2 dimer:SCF beta-TrCP complex [plasma membrane] => BTRC:CUL1:RBX1:SKP1 [cytosol] + PRLR ligands:p-S349- PRLR:JAK2 dimer [endosome lumen]
PRLR is regulated by ubiquitination of the activated receptor, leading to lysosomal degradation (Djiane et al. 1981, 1982, Lu et al. 2002). Recruitment of the SCFbeta-TrCP ubiquitin ligase complex enables receptor ubiquitination and internalization (Li et al. 2004). This limits the duration and intensity of receptor signaling. Deregulation of this negative control lead to pathological conditions including cancer (Swaminathan et al. 2008).
Where:
  PRLR ligands:p-S349- PRLR:JAK2 dimer = complex of 2xp-S349-PRLR:2xJAK2, Prolactin receptor ligands
  2xp-S349-PRLR:2xJAK2 = complex of 2 p-S349-PRLR:JAK2, Prolactin receptor ligands
  p-S349-PRLR:JAK2 = complex of JAK2, p-Y611-PRLR
References, PMID: 15082796, 18204982, 6275396, 12403840, 6276249

14. SH2B binds JAK2
SH2B1-2 [cytosol] + PRLR ligands:Activated PRLR:JAK2 dimer [plasma membrane] => PRLR ligands:Activated PRLR:JAK2 dimer:SH2B1 beta [plasma membrane]
The SH2 domains of SH2B beta (Uniprot isoform Q9NRF2-2) binds JAK2 at Tyr813. SH2B beta is able to homodimerize while bound to JAK2 molecules, suggesting that SH2B binding and dimerization may help induce JAK2 transactivation (Nishi et al. 2005). Computational modeling suggests that SH2B beta can enhance Jak2 activation (Barua et al. 2009). The relevance of this for PRLR signalling has yet to be demonstrated.
References, PMID: 19381268, 15767667

Participating genes (15): BTRC, CSH1, CUL1, GH1, GH2, GHR, JAK2, PRL, PRLR, PTPN11, RBX1, SH2B1, SKP1, STAT5A, STAT5B